A biochemical reaction

Equation
3beta-Hydroxy-5beta-pregnane-20-one + NADP+ <=> 5beta-Pregnane-3,20-dione + NADPH + H+

Compounds
NADPH (C00005, C21H30N7O17P3)
NADP+ (C00006, C21H29N7O17P3)
H+ (C00080, H)
5beta-Pregnane-3,20-dione (C05479, C21H32O2)
3beta-Hydroxy-5beta-pregnane-20-one (C11825, C21H34O2)

Substrate-product pairs
NADPH / NADP+ (RC00001)
5beta-Pregnane-3,20-dione / 3beta-Hydroxy-5beta-pregnane-20-one (RC00144)

The reaction described above: 3beta-hydroxy-5beta-steroid:NADP+ 3-oxidoreductase
KEGG reaction R06166

Enzymes
3beta-hydroxy-5beta-steroid dehydrogenase (EC 1.1.1.277)

Cross-references
RHEA: 22947
